f3b (ZFIN:ZDB-GENE-050417-234)
GO-CAM causal activity model. Organism: Danio rerio.

Annotated activities:
- f3b acts causally upstream of or within vasculature development [PMID 22057990]